WWM1 (SGD:S000001884)
GO-CAM causal activity model. Organism: Saccharomyces cerevisiae S288C.

Annotated activities:
- WWM1 has no recorded molecular function [no data found: GO_REF:0000015]
- WWM1 has no recorded biological process [no data found: GO_REF:0000015]
Other statements:
- WWM1 (located in cytoplasm) [high throughput direct assay: PMID 14562095]
- WWM1 (located in mitochondrion) [high throughput direct assay: PMID 14576278]
- WWM1 (located in nucleus) [high throughput direct assay: PMID 14562095]